3-hexulose-6-phosphate synthase
EC 4.1.2.43
Class: Lyases > Carbon-carbon lyases > Aldehyde-lyases
Systematic name: D-arabino-hex-3-ulose-6-phosphate formaldehyde-lyase (D-ribulose-5-phosphate-forming)
Also called: D-arabino-3-hexulose 6-phosphate formaldehyde-lyase; 3-hexulosephosphate synthase; 3-hexulose phosphate synthase; HPS

Reaction:
D-arabino-hex-3-ulose 6-phosphate = D-ribulose 5-phosphate + formaldehyde

Reactions in KEGG:
D-Ribulose 5-phosphate + Formaldehyde <=> D-arabino-Hex-3-ulose 6-phosphate (R05338)

Substrates:
D-arabino-hex-3-ulose 6-phosphate

Products:
D-ribulose 5-phosphate; formaldehyde

Pathways:
Pentose phosphate pathway (map00030)
Methane metabolism (map00680)
Metabolic pathways (map01100)
Microbial metabolism in diverse environments (map01120)

Comment:
Requires Mg2+ or Mn2+ for maximal activity [1]. The enzyme is specific for D-ribulose 5-phosphate as substrate as ribose 5-phosphate, xylulose 5-phosphate, allulose 6-phosphate and fructose 6-phosphate cannot act as substrate. In addition to formaldehyde, the enzyme can also use glycolaldehyde and methylglyoxal [7]. This enzyme, along with EC 5.3.1.27, 6-phospho-3-hexuloisomerase, plays a key role in the ribulose-monophosphate cycle of formaldehyde fixation, which is present in many microorganisms that are capable of utilizing C1-compounds [1]. The hyperthermophilic and anaerobic archaeon Pyrococcus horikoshii OT3 constitutively produces a bifunctional enzyme that sequentially catalyses the reactions of this enzyme and EC 5.3.1.27, 6-phospho-3-hexuloisomerase [6]. This enzyme is a member of the orotidine 5'-monophosphate decarboxylase (OMPDC) suprafamily [5].

Orthologs:
3-hexulose-6-phosphate synthase / 6-phospho-3-hexuloisomerase (hps-phi, K13831)
3-hexulose-6-phosphate synthase (hxlA, K08093)
bifunctional enzyme Fae/Hps (fae-hps, K13812)

History:
EC 4.1.2.43 created 2008

References:
Ferenci T et al. Purification and properties of 3-hexulose phosphate synthase and phospho-3-hexuloisomerase from Methylococcus capsulatus. Biochem J 144:477-86 (1974) PMID:4219834
Kato N et al. 3-Hexulosephosphate synthase from Methylomonas aminofaciens 77a. Purification, properties and kinetics. Biochim Biophys Acta 523:236-44 (1978) PMID:564713
Yanase H et al. Cloning and sequence analysis of the gene encoding 3-hexulose-6-phosphate synthase from the methylotrophic bacterium, Methylomonas aminofaciens 77a, and its expression in Escherichia coli. FEMS Microbiol Lett 135:201-5 (1996) PMID:8595859
Yurimoto H et al. Assimilation, dissimilation, and detoxification of formaldehyde, a central metabolic intermediate of methylotrophic metabolism. Chem Rec 5:367-75 (2005) PMID:16278835
Kato N et al. The physiological role of the ribulose monophosphate pathway in bacteria and archaea. Biosci Biotechnol Biochem 70:10-21 (2006) PMID:16428816
Orita I et al. The archaeon Pyrococcus horikoshii possesses a bifunctional enzyme for formaldehyde fixation via the ribulose monophosphate pathway. J Bacteriol 187:3636-42 (2005) PMID:15901685
Kato et al. 3-Hexulose phosphate pynthase from a new facultative methylotroph, Mycobacterium gastri MB19. Agric Biol Chem 52:2659-2661 (1988)
